# 1-phosphatidylinositol 4,5-bisphosphate phosphodiesterase beta1 (1-phosphatidylinositol 4,5-bisphosphate phosphodiesterase beta-1, PLCB1, UniProt Q9NQ66)

Organism: Homo sapiens
EC: 3.1.4.11

## Function
The production of the second messenger molecules diacylglycerol (DAG) and inositol 1,4,5-trisphosphate (IP3) is mediated by activated phosphatidylinositol-specific phospholipase C enzymes.

## Regulation
1-phosphatidylinositol 4,5-bisphosphate phosphodiesterase beta1 activates (+) phosphatidylinositol 4,5-bisphosphate
Guanine nucleotide-binding protein subunit alpha-11 activates (+) 1-phosphatidylinositol 4,5-bisphosphate phosphodiesterase beta1
1-phosphatidylinositol 4,5-bisphosphate phosphodiesterase beta1 activates (+) IP3
1-phosphatidylinositol 4,5-bisphosphate phosphodiesterase beta1 activates (+) DG
1-phosphatidylinositol 4,5-bisphosphate phosphodiesterase beta1 activates (+) Diacylglycerol kinase alpha
[Muscarinic acetylcholine receptor M1:5-hydroxytryptamine receptor 2C:Gαq:Guanine nucleotide-binding protein G(I)/G(S)/G(T) subunit beta-1:Guanine nucleotide-binding protein G(T) subunit gamma-T1:Tubby protein homolog] activates (+) [Gαq:1-phosphatidylinositol 4,5-bisphosphate phosphodiesterase beta1:Tubby protein homolog:PIP2 [3H]]
[Gαq:1-phosphatidylinositol 4,5-bisphosphate phosphodiesterase beta1:Tubby protein homolog:PIP2 [3H]] activates (+) Tubby protein homolog
[Gαq:1-phosphatidylinositol 4,5-bisphosphate phosphodiesterase beta1:Tubby protein homolog:PIP2 [3H]] activates (+) Inositol 1,4,5-trisphosphate
1-phosphatidylinositol 4,5-bisphosphate phosphodiesterase beta1 activates (+) Diacylglycerol (DG or DAG)
Guanine nucleotide-binding protein G(q) activates (+) 1-phosphatidylinositol 4,5-bisphosphate phosphodiesterase beta1
[Guanine nucleotide-binding protein G(q):Guanosine triphosphate] activates (+) 1-phosphatidylinositol 4,5-bisphosphate phosphodiesterase beta1
[Guanosine triphosphate:Gαq] activates (+) 1-phosphatidylinositol 4,5-bisphosphate phosphodiesterase beta1